MNXR112951: 2,3-bisphospho-D-glycerate 3-phosphohydrolase

Reaction: (2R)-2-phosphoglycerate (MNXM275) + phosphate (MNXM9) = (2R)-2,3-bisphosphoglycerate (MNXM892) + H2O (WATER)
Mass and charge balanced.
Compounds:
- (2R)-2-phosphoglycerate (MNXM275; chebi:58289), C3H4O7P, charge -3, SMILES O=C([O-])[C@@H](CO)OP(=O)([O-])[O-]
- phosphate (MNXM9; chebi:43474), HO4P, charge -2, SMILES [H]OP(=O)([O-])[O-]
- (2R)-2,3-bisphosphoglycerate (MNXM892; chebi:58248), C3H3O10P2, charge -5, SMILES O=C([O-])[C@@H](COP(=O)([O-])[O-])OP(=O)([O-])[O-]
- H2O (WATER; mnx:WATER), H2O, charge 0, SMILES [H]O[H]
EC numbers: 3.1.3.80 (2,3-bisphosphoglycerate 3-phosphatase)

The same reaction in each source database:
- KEGG R09532 (2,3-bisphospho-D-glycerate 3-phosphohydrolase): 2,3-Bisphospho-D-glycerate + H2O <=> 2-Phospho-D-glycerate + Orthophosphate
- MetaCyc RXN-11102: 2,3-diphospho-D-glycerate + H2O => 2-phospho-D-glycerate + phosphate
- Rhea 27381: (2R)-2,3-bisphosphoglycerate + H2O = (2R)-2-phosphoglycerate + phosphate
- ModelSEED rxn16373 (2,3-bisphospho-D-glycerate 3-phosphohydrolase; 2,3-BPG 3-phosphatase; 2,3-bisphosphoglycerate 3-phosphatase; MIPP1; R09532): H2O + DPG = Phosphate + 2-Phospho-D-glycerate
- ModelSEED rxn21401 (MIPP1; 2,3-BPG 3-phosphatase; 2,3-bisphospho-D-glycerate 3-phosphohydrolase; 2,3-bisphosphoglycerate 3-phosphatase; RXN-11102.r): H2O + DPG = Phosphate + 2-Phospho-D-glycerate
